Organism: Homo sapiens
Location: Multi-pass membrane protein; Multi-pass membrane protein; Multi-pass membrane protein; Basolateral cell membrane; Apical cell membrane; Cytoplasmic granule membrane
General function: Involved in solute:hydrogen antiporter activity
Specific function: Involved in pH regulation to eliminate acids generated by active metabolism or to counter adverse environmental conditions. Major proton extruding system driven by the inward sodium ion chemical gradient. Plays an important role in signal transduction. May play a specialized role in the kidney in rectifying cell volume in response to extreme fluctuations of hyperosmolar-stimulated cell shrinkage. Is relatively amiloride and ethylisopropylamiloride (EIPA) insensitive. Can be activated under conditions of hyperosmolar-induced cell shrinkage in a sustained intracellular acidification-dependence manner. Activated by 4,4'-diisothiocyanostilbene-2,2'-disulfonic acid (DIDS) in a sustained intracellular acidification-dependence manner. Affects potassium/proton exchange as well as sodium/proton and lithium/proton exchange. In basolateral cell membrane, participates in homeostatic control of intracellular pH, and may play a role in proton extrusion in order to achieve transepithelial HCO3(-) secretion. In apical cell membrane may be involved in mediating sodium absorption. Requires for normal levels of gastric acid secretion, secretory membrane development, parietal cell maturation and/or differentiation and at least secondarily for chief cell differentiation
Domains: Na_H_Exchanger (PF00999)

Associated metabolites:
Sodium; Ethylisopropylamiloride

Gene Ontology:
Component: integral to membrane; intrinsic to membrane; cell part; membrane part
Function: inorganic cation transmembrane transporter activity; solute:hydrogen antiporter activity; solute:cation antiporter activity; sodium:hydrogen antiporter activity; monovalent cation:hydrogen antiporter activity; hydrogen ion transmembrane transporter activity; monovalent inorganic cation transmembrane transporter activity; cation transmembrane transporter activity; ion transmembrane transporter activity; transmembrane transporter activity; transporter activity; substrate-specific transmembrane transporter activity
Process: biological regulation; establishment of localization; transport; regulation of biological quality; regulation of ph; monovalent inorganic cation homeostasis; cation homeostasis; ion transport; cation transport; homeostatic process; sodium ion transport; monovalent inorganic cation transport; transmembrane transport; chemical homeostasis; ion homeostasis

References:
PMID 15815621, PMID 17974005, PMID 17370265

Protein: Sodium/hydrogen exchanger 4 (gene SLC9A4, UniProt Q6AI14, HMDBP06889, locus 2q12.1); also called NHE-4, Na(+)/H(+) exchanger 4, Solute carrier family 9 member 4